amylase alpha 2A
Class: enzyme
Family: Glycosidases
Genes: human AMY2A; mouse Amy2a5; rat Amy2a3

Ligands:
1. Approved drug: acarbose (inhibitor, inhibition; pIC50 4.4; pig; PMID 23102653)